Organism: Thermotogales
Source: RegPrecise 3
Regulator type: Transcription factor
Regulation mode: repressor
Genomes: Thermotoga sp. RQ2 (18 genes); Thermotoga maritima MSB8 (16 genes); Thermotoga neapolitana DSM 4359 (13 genes); Thermotoga petrophila RKU-1 (18 genes); Thermotoga naphthophila RKU-10 (16 genes)
Most common sites: TTAAACATCACATATCA, TGAAACATCAAACATCT, TGAAACATCAGATATCT, TGAAGTATCAGACATCA, TAAAACATCACATATCT, TGAAATATCACACATCT

Regulated gene orthologs, most conserved first:
- kdgA (2-dehydro-3-deoxyphosphogluconate aldolase): 5 of 5 genomes (TRQ2_0881, TM0066, CTN_0627, Tpet_0858, Tnap_0696)
- gnd (6-phosphogluconate dehydrogenase, decarboxylating (EC 1.1.1.44)): 5 of 5 genomes (TRQ2_0497, TM0438, CTN_0234, Tpet_0482, Tnap_0220)
- uxaR (Regulator of pectin and galacturonate utilization, GntR family): 5 of 5 genomes (TRQ2_0496, TM0439, CTN_0233, Tpet_0481, Tnap_0221)
- uxaE (D-tagaturonate epimerase): 5 of 5 genomes (TRQ2_0495, TM0440, CTN_0232, Tpet_0480, Tnap_0222)
- uxuB2 (D-mannonate dehydrogenase (EC 1.1.1.57), NADPH-dependent): 5 of 5 genomes (TRQ2_0494, TM0441, CTN_0231, Tpet_0479, Tnap_0223)
- gntE (novel D-mannonate-D-gluconate epimerase): 5 of 5 genomes (TRQ2_0493, TM0442, CTN_0230, Tpet_0478, Tnap_0224)
- gntK (Gluconokinase (EC 2.7.1.12)): 5 of 5 genomes (TRQ2_0492, TM0443, CTN_0229, Tpet_0477, Tnap_0225)
- kdgK (2-keto-3-deoxygluconate kinase (EC 2.7.1.45)): 4 of 5 genomes (TRQ2_0880, TM0067, Tpet_0857, Tnap_0697)
- uxuB (D-mannonate oxidoreductase (EC 1.1.1.57)): 4 of 5 genomes (TRQ2_0879, TM0068, Tpet_0856, Tnap_0698)
- uxuA (Mannonate dehydratase (EC 4.2.1.8)): 4 of 5 genomes (TRQ2_0878, TM0069, Tpet_0855, Tnap_0699)
- aldH (alcohol dehydrogenase, zinc-containing): 3 of 5 genomes (TRQ2_0499, TM0436, Tpet_0484)
- pelB (Polygalacturonase (EC 3.2.1.15)): 3 of 5 genomes (TRQ2_0498, TM0437, Tpet_0483)
- pelA (Pectate lyase precursor (EC 4.2.2.2)): 2 of 5 genomes (TRQ2_0511, TM0433)
- aguE (Alpha-1,4-digalacturonate ABC transporter, substrate binding protein): 2 of 5 genomes (TRQ2_0512, TM0432)
- aguF (Alpha-1,4-digalacturonate ABC transporter, permease protein 1): 2 of 5 genomes (TRQ2_0513, TM0431)
- aguG (Alpha-1,4-digalacturonate ABC transporter, permease protein 2): 2 of 5 genomes (TRQ2_0514, TM0430)
- uxaP (Predicted galacturonate TRAP transporter, substrate binding subunit): 2 of 5 genomes (CTN_0237, Tnap_0217)
- uxaQ (Predicted galacturonate TRAP transporter, small permease subunit): 2 of 5 genomes (CTN_0236, Tnap_0218)
- uxaM (Predicted galacturonate TRAP transporter, large permease subunit): 2 of 5 genomes (CTN_0235, Tnap_0219)
- uxaX (Predicted sugar ABC transporter, substrate binding protein): 2 of 5 genomes (CTN_0240, Tnap_0214)
- uxaY (Predicted sugar ABC transporter, permease protein): 2 of 5 genomes (CTN_0239, Tnap_0215)
- uxaZ (Predicted sugar ABC transporter, ATP-binding protein): 2 of 5 genomes (CTN_0238, Tnap_0216)
- TRQ2_0500 (Sugar ABC transporter, substrate-binding component): 1 of 5 genomes (TRQ2_0500)
- pemA (Putative pectinesterase (EC 3.1.1.11)): 1 of 5 genomes (TRQ2_0501)
- Tpet_0485 (Predicted sugar ABC transporter, periplasmic sugar-binding protein): 1 of 5 genomes (Tpet_0485)
- Tpet_0486 (Predicted sugar ABC transporter, permease protein 1): 1 of 5 genomes (Tpet_0486)
- Tpet_0487 (Predicted sugar ABC transporter, permease protein 2): 1 of 5 genomes (Tpet_0487)
- Tpet_0488 (Predicted sugar ABC transporter, ATP-binding protein 2): 1 of 5 genomes (Tpet_0488)
- Tpet_0489 (Predicted sugar ABC transporter, ATP-binding protein 1): 1 of 5 genomes (Tpet_0489)
- Tpet_0490 (putative beta-glucuronidase): 1 of 5 genomes (Tpet_0490)

Regulog: UxaR - Thermotogales
Biological process: Galacturonate utilization; Pectin utilization
Regulator family: GntR/Others
